diacylglyceryl-N,N,N-trimethylhomoserine (18:1(11Z)/18:3(5Z,9Z,12Z)) (cpd30265) in ModelSEED biochemistry

Formed in:
- 2 NADH + O2 + 2 H+ + diacylglyceryl-N,N,N-trimethylhomoserine (18:1(11Z)/18:2(9Z,12Z)) <=> 2 H2O + 2 NAD + diacylglyceryl-N,N,N-trimethylhomoserine (18:1(11Z)/18:3(5Z,9Z,12Z)) (rxn34933)
Consumed in:
- 2 NADH + O2 + 2 H+ + diacylglyceryl-N,N,N-trimethylhomoserine (18:1(11Z)/18:3(5Z,9Z,12Z)) <=> 2 H2O + 2 NAD + diacylglyceryl-N,N,N-trimethylhomoserine (18:1(11Z)/18:4(5Z,9Z,12Z,15Z)) (rxn34939)